MNXR110598: D-xylulose-5-phosphate:thiamin diphosphate glycolaldehydetransferase

Reaction: alpha,beta-Dihydroxyethyl-TPP (MNXM1108350) + D-glyceraldehyde 3-phosphate (MNXM1372045) = D-xylulose 5-phosphate (MNXM186) + 3 H(+) (MNXM1) + thiamine diphosphate (MNXM256)
Mass and charge balanced.
EC numbers: 2.2.1.1 (transketolase); 2.2.1.3 (formaldehyde transketolase)

The same reaction in each source database:
- KEGG R06861 (D-xylulose-5-phosphate:thiamin diphosphate glycolaldehydetransferase; alpha,beta-dihydroxyethyl-TPP:D-glyceraldehyde-3-phosphate glycolaldehydetransferase): D-Xylulose 5-phosphate + Thiamin diphosphate <=> alpha,beta-Dihydroxyethyl-TPP + D-Glyceraldehyde 3-phosphate
- ModelSEED rxn04676 (D-xylulose-5-phosphate:thiamin diphosphate glycolaldehydetransferase; D-xylulose-5-phosphate:thiamin diphosphate; R06861; alpha,beta-dihydroxyethyl-TPP:D-glyceraldehyde-3-phosphate; alpha,beta-dihydroxyethyl-TPP:D-glyceraldehyde-3-phosphate glycolaldehydetransferase): TPP + D-Xylulose5-phosphate = Glyceraldehyde3-phosphate + 2-(1,2-Dihydroxyethyl)-TPP
